# hsa-miR-4429

Organism: Homo sapiens
Source: DIANA-TarBase

Experimentally supported targets (64):
BAZ2A, BCL2L11, BDP1, CANX, CCND2, CFAP206, CHD9, CMPK1, COPG2, DENND4C, DHX36, DIP2C, DIPK1A, EPG5, ESRRG, FGL1, GPAT4, H2BC21, HELZ, HERC1, HNRNPF, HSP90AB1, JUN, KRTAP2-3, LATS1,
LMAN1, MAPK4, NADK, NCOA2, NIPA2, NOLC1, OSTC, PBX1, PBX3, PDLIM5, PER2, PHC3, PJA2, PRKX, PTP4A2, PTPN12, PTPRN, RAC1, RBMS2, RGS5, RORA, SEC24D, SLC25A3, SLC48A1, SUSD6,
TM4SF4, TMEM97, TMX3, TOB1, TSC22D2, UBE2H, UBN2, VPS35, WARS1, WDFY2, WLS, ZNF107, ZNF254, ZNF675
